ferric citrate
Homo sapiens, Comparative Toxicogenomics Database, MeSH C025314

Ferric citrate results in increased expression of mRNA:
- CRP, EPO, FTH1, GCLM, HMOX1, NQO1, SQSTM1, TXNRD1 (PMID 29959986)
- ALB, ALDOB, CYP2E1, CYP3A4, TF (PMID 24025710)

Ferric citrate results in decreased expression of mRNA:
- AQP4, CA9, CCL2, CFTR, CXCL8, EDN1, IL1A, SERPINE1, TNF (PMID 29959986)

Ferric citrate results in increased expression of protein:
- NQO1, TFRC (PMID 29959986)
- CYP3A4 (PMID 24025710)

Ferric citrate results in decreased activity of protein:
- F10, F2, KLK1 (PMID 6421970)

Ferric citrate results in increased secretion of protein:
- ALB (PMID 24025710)

Ferric citrate affects the localization of protein:
- NFE2L2 (PMID 29959986)

Interactions in context:
- Alcohols inhibits the reaction [ferric citrate results in increased expression of ALB mRNA] (PMID 24025710)
- Alcohols inhibits the reaction [ferric citrate results in increased secretion of ALB protein] (PMID 24025710)
- ferric citrate inhibits the reaction [Alcohols results in increased expression of ALB mRNA] (PMID 24025710)
- ferric citrate inhibits the reaction [Alcohols results in increased secretion of ALB protein] (PMID 24025710)
- Alcohols inhibits the reaction [ferric citrate results in increased expression of ALDOB mRNA] (PMID 24025710)
- ferric citrate inhibits the reaction [Alcohols results in increased expression of ALDOB mRNA] (PMID 24025710)
- ferric citrate inhibits the reaction [Deferoxamine results in increased expression of CXCL8 mRNA] (PMID 17097691)
- ferric citrate inhibits the reaction [Deferoxamine results in increased secretion of CXCL8 protein] (PMID 17097691)
- Alcohols inhibits the reaction [ferric citrate results in increased expression of CYP2E1 mRNA] (PMID 24025710)
- ferric citrate inhibits the reaction [Alcohols results in increased expression of CYP2E1 mRNA] (PMID 24025710)
- Alcohols inhibits the reaction [ferric citrate results in increased expression of CYP3A4 mRNA] (PMID 24025710)
- Alcohols promotes the reaction [ferric citrate results in increased expression of CYP3A4 protein] (PMID 24025710)
- ferric citrate inhibits the reaction [Alcohols results in increased expression of CYP3A4 mRNA] (PMID 24025710)
- ferric citrate promotes the reaction [Alcohols results in increased expression of CYP3A4 protein] (PMID 24025710)
- [trigonelline co-treated with ferric citrate] results in increased expression of DDIT3 mRNA (PMID 29959986)
- [trigonelline co-treated with ferric citrate] results in increased expression of FTH1 mRNA (PMID 29959986)
- [trigonelline co-treated with ferric citrate] results in increased expression of FTL mRNA (PMID 29959986)
- ferric citrate inhibits the reaction [Deferoxamine results in increased expression of HIF1A protein] (PMID 16527254, 17015263)
- ferric citrate inhibits the reaction [Quercetin results in increased expression of HIF1A mRNA] (PMID 17364964)
- ferric citrate inhibits the reaction [Quercetin results in increased expression of HIF1A protein] (PMID 17364964)
- [trigonelline co-treated with ferric citrate] results in decreased expression of KEAP1 mRNA (PMID 29959986)
- trigonelline inhibits the reaction [ferric citrate affects the localization of NFE2L2 protein] (PMID 29959986)
- trigonelline inhibits the reaction [ferric citrate results in increased expression of NQO1 protein] (PMID 29959986)
- ferric citrate inhibits the reaction [Deferoxamine results in increased expression of PTGS2 protein] (PMID 16527254)
- ferric citrate inhibits the reaction [Quercetin results in increased expression of TFRC protein] (PMID 17364964)

Effects on cell and tissue processes:
- ferric citrate results in increased detection of oxidative stress, in Kidney Tubules, Proximal, Epithelial Cells, Cell Line, Transformed, Cytosol (PMID 29959986)
- trigonelline inhibits the reaction [ferric citrate results in increased detection of oxidative stress], in Kidney Tubules, Proximal, Epithelial Cells, Cell Line, Transformed, Cytosol (PMID 29959986)
- ferric citrate results in increased ferritin complex, in Kidney Tubules, Proximal, Epithelial Cells, Cell Line, Transformed (PMID 29959986)
- trigonelline inhibits the reaction [ferric citrate results in increased ferritin complex], in Kidney Tubules, Proximal, Epithelial Cells, Cell Line, Transformed (PMID 29959986)
- ferric citrate results in increased reactive oxygen species biosynthetic process, in Kidney Tubules, Proximal, Epithelial Cells, Cell Line, Transformed, Cytosol (PMID 29959986)
